Reaction: PMF [side 1] + L-citrulline [side 1] + L-arginine [side 2] = PMF [side 2] + L-citrulline [side 2] + L-arginine [side 1]
Mass and charge balanced. Transport between compartments.
Compounds:
- PMF (MNXM01; mnx:PMF), H, charge 1, SMILES [H+]
- L-citrulline (MNXM732471; chebi:57743), C6H13N3O3, charge 0, SMILES NC(=O)NCCC[C@H]([NH3+])C(=O)[O-]
- L-arginine (MNXM739527; chebi:32682), C6H15N4O2, charge 1, SMILES NC(=[NH2+])NCCC[C@H]([NH3+])C(=O)[O-]

The same reaction in each source database:
- BiGG: L-Arginine [cytosol] + H+ [mitochondrion] + L-Citrulline [mitochondrion] = L-Citrulline [cytosol] + H+ [cytosol] + L-Arginine [mitochondrion]

Names: Mitochondrial Carrier (MC)
EC numbers: 2.A.29.19.1
Source identifiers: BiGG r2402
MetaNetX MNXR106281
